MNXR194917: phosphoenolpyruvate--glycerone phosphotransferase

Reaction: DhaK (MNXM1137279) + dihydroxyacetone (MNXM460) + dihydroxyacetone phosphate (MNXM77) = Enzyme-ligand complex (MNXM162296)
Not balanced or not checked.
Compounds:
- DhaK (MNXM1137279; sabiorkM:31602)
- dihydroxyacetone (MNXM460; chebi:16016), C3H6O3, charge 0, SMILES O=C(CO)CO
- dihydroxyacetone phosphate (MNXM77; chebi:57642), C3H5O6P, charge -2, SMILES O=C(CO)COP(=O)([O-])[O-]
- Enzyme-ligand complex (MNXM162296; sabiorkM:29030)
EC numbers: 2.7.1.121 (phosphoenolpyruvate--glycerone phosphotransferase)

The same reaction in each source database:
- SABIO-RK 15478: Glycerone phosphate + Dihydroxyacetone + DhaK = Enzyme-ligand complex
